Ortholog: fimbrial protein
KEGG ortholog K07356
Symbol: sfmH

## Functional classification
- KEGG Orthology (KO) > Brite Hierarchies > Protein families: signaling and cellular processes > Bacterial motility proteins
- Bacterial motility proteins > Pilus system > Fimbrial proteins

## Genes in model organisms
- Escherichia coli K-12 MG1655: sfmH

## References
- Korea CG et al. Escherichia coli K-12 possesses multiple cryptic but functional chaperone-usher fimbriae with distinct surface specificities. Environ Microbiol 12:1957-77 (2010) PMID:20345943
